Curated chemical-gene interactions, Comparative Toxicogenomics Database (part 2 of 3)
Organism: Mus musculus

- CTNNB1 protein affects the reaction [BMP2 protein affects the reaction [the compound results in increased expression of RUNX2 mRNA]] (PMID 35218729)
- CTNNB1 protein affects the reaction [BMP2 protein affects the reaction [the compound results in increased expression of RUNX2 protein]] (PMID 35218729)
- CTNNB1 protein affects the reaction [BMP2 protein affects the reaction [the compound results in increased expression of SP7 mRNA]] (PMID 35218729)
- CTNNB1 protein affects the reaction [BMP2 protein affects the reaction [the compound results in increased expression of SP7 protein]] (PMID 35218729)
- CTNNB1 protein affects the reaction [BMP2 protein affects the reaction [the compound results in increased expression of SPP1 mRNA]] (PMID 35218729)
- CTNNB1 protein affects the reaction [BMP2 protein affects the reaction [the compound results in increased expression of SPP1 protein]] (PMID 35218729)
- Thioctic Acid inhibits the reaction [the compound results in increased expression of CAMK2A protein] (PMID 37739047)
- [2-(2-(4-heptylphenyl)ethyl)-6-hydroxy-benzoic acid inhibits the reaction [the compound results in increased acetylation of TRP53 protein]] which results in decreased cleavage of CASP3 protein (PMID 31927229)
- 2-(2-amino-3-methoxyphenyl)-4H-1-benzopyran-4-one inhibits the reaction [the compound results in increased activity of CASP3 protein] (PMID 23578390)
- [anacardic acid inhibits the reaction [the compound results in increased acetylation of TRP53 protein]] which results in decreased cleavage of CASP3 protein (PMID 31927229)
- Lycopene inhibits the reaction [the compound results in increased activity of CASP3 protein] (PMID 27871895)
- Lycopene inhibits the reaction [the compound results in increased expression of CASP3 mRNA] (PMID 27871895)
- pyrazolanthrone inhibits the reaction [the compound results in increased activity of CASP3 protein] (PMID 23578390)
- Resveratrol inhibits the reaction [the compound results in increased cleavage of CASP3 protein] (PMID 24296261)
- [sodium arsenite results in increased abundance of Arsenic] promotes the reaction [[the compound results in increased abundance of Fluorides] which results in increased expression of CASP3 mRNA] (PMID 35714946)
- [the compound results in increased abundance of Fluorides] promotes the reaction [[sodium arsenite results in increased abundance of Arsenic] which results in increased expression of CASP3 mRNA] (PMID 35714946)
- [the compound results in increased abundance of Fluorides] which results in increased expression of CASP3 mRNA (PMID 35714946)
- SRT1720 inhibits the reaction [the compound results in increased expression of CASP3 protein] (PMID 30738887)
- Lycopene inhibits the reaction [the compound results in increased activity of CASP9 protein] (PMID 27871895)
- Lycopene inhibits the reaction [the compound results in increased expression of CASP9 mRNA] (PMID 27871895)
- [sodium arsenite results in increased abundance of Arsenic] promotes the reaction [[the compound results in increased abundance of Fluorides] which results in decreased activity of CAT protein] (PMID 35714946)
- [the compound co-treated with sodium arsenite] results in decreased activity of CAT protein (PMID 21986897)
- [the compound results in increased abundance of Fluorides] promotes the reaction [[sodium arsenite results in increased abundance of Arsenic] which results in decreased activity of CAT protein] (PMID 35714946)
- [the compound results in increased abundance of Fluorides] which results in decreased activity of CAT protein (PMID 35714946)
- Aluminum Chloride promotes the reaction [the compound results in increased phosphorylation of CD3E protein] (PMID 2824607)
- Aluminum Chloride promotes the reaction [the compound results in increased phosphorylation of CD3G protein] (PMID 2824607)
- [the compound co-treated with Sulfur Dioxide] results in decreased expression of CDH2 protein (PMID 27237588)
- SRT1720 affects the reaction [the compound affects the expression of CDKN1A protein] (PMID 30738887)
- Choline inhibits the reaction [the compound results in decreased expression of CHRNA4 mRNA] (PMID 36286330)
- Choline inhibits the reaction [the compound results in decreased expression of CHRNA7 mRNA] (PMID 36286330)
- Choline inhibits the reaction [the compound results in decreased expression of CHRNA7 protein] (PMID 36286330)
- Choline inhibits the reaction [the compound results in decreased expression of CHRNB2 protein] (PMID 36286330)
- [the compound co-treated with Sulfur Dioxide] results in decreased expression of CLDN11 protein (PMID 27237588)
- Resveratrol inhibits the reaction [the compound results in decreased expression of CLOCK protein] (PMID 36063856)
- 4,6-dimorpholino-N-(4-nitrophenyl)-1,3,5-triazin-2-amine inhibits the reaction [the compound results in decreased expression of COL2A1 mRNA] (PMID 34536393)
- 4,6-dimorpholino-N-(4-nitrophenyl)-1,3,5-triazin-2-amine inhibits the reaction [the compound results in decreased expression of COL2A1 protein] (PMID 34536393)
- [the compound results in increased abundance of Fluorides] which results in decreased expression of COX1 mRNA (PMID 34780879)
- the compound promotes the reaction [TRP53 protein binds to CREBBP protein] (PMID 31927229)
- [the compound co-treated with Sulfur Dioxide] results in decreased expression of CTNNA1 protein (PMID 27237588)
- PTH protein promotes the reaction [the compound results in increased expression of CTNNB1 mRNA] (PMID 29447955)
- Resveratrol inhibits the reaction [the compound results in increased expression of CTNNB1 protein] (PMID 36063856)
- [the compound results in increased susceptibility to PTH protein] which results in increased expression of CTNNB1 mRNA (PMID 29447955)
- DKK1 protein inhibits the reaction [the compound results in increased expression of CTNND1 protein] (PMID 36063856)
- the compound inhibits the reaction [PTH protein results in increased expression of CTSK mRNA] (PMID 32156525)
- DKK1 protein inhibits the reaction [the compound results in decreased expression of CXXC5 protein] (PMID 36063856)
- [the compound results in increased abundance of Fluorides] which results in decreased expression of CYTB mRNA (PMID 34780879)
- DKK1 protein inhibits the reaction [the compound results in decreased expression of MMP9 protein] (PMID 36063856)
- DKK1 protein inhibits the reaction [the compound results in decreased expression of RUNX2 protein] (PMID 36063856)
- DKK1 protein inhibits the reaction [the compound results in increased expression of WNT3A protein] (PMID 36063856)
- PTH protein inhibits the reaction [the compound results in decreased expression of DKK1 mRNA] (PMID 32156525)
- Thioctic Acid inhibits the reaction [the compound results in increased expression of DNM1L mRNA] (PMID 37739047)
- Thioctic Acid inhibits the reaction [the compound results in increased expression of DNM1L protein] (PMID 37739047)
- [the compound co-treated with Sulfur Dioxide] results in decreased expression of DSG2 mRNA (PMID 27237588)
- [the compound co-treated with Sulfur Dioxide] results in decreased expression of DSG2 protein (PMID 27237588)
- 4,6-dimorpholino-N-(4-nitrophenyl)-1,3,5-triazin-2-amine inhibits the reaction [the compound results in decreased phosphorylation of EIF4EBP1 protein] (PMID 34536393)
- Thioctic Acid inhibits the reaction [the compound results in increased expression of FIS1 mRNA] (PMID 37739047)
- BIX 02189 inhibits the reaction [the compound results in increased expression of and results in increased activity of FOS protein] (PMID 26862884)
- FOS protein inhibits the reaction [the compound results in increased expression of TNFRSF11B protein] (PMID 26862884)
- the compound results in increased expression of and results in increased activity of FOS protein (PMID 26862884)
- U 0126 inhibits the reaction [the compound results in increased expression of and results in increased activity of FOS protein] (PMID 26862884)
- [the compound results in increased abundance of Fluorides] which results in increased acetylation of FOXO3 protein (PMID 34780879)
- sodium arsenite inhibits the reaction [the compound results in decreased activity of G6PD protein] (PMID 19635623)
- the compound inhibits the reaction [sodium arsenite results in decreased activity of G6PD protein] (PMID 19635623)
- [the compound co-treated with Sulfur Dioxide] results in decreased expression of GJA1 protein (PMID 27237588)
- Thioctic Acid inhibits the reaction [the compound results in increased expression of GPT protein] (PMID 37739047)
- [the compound results in increased abundance of Fluorides] which results in decreased expression of GRIA2 mRNA (PMID 29187078)
- [the compound results in increased abundance of Fluorides] which results in decreased expression of GRIN2A mRNA (PMID 29187078)
- [the compound results in increased abundance of Fluorides] which results in decreased expression of GRIN2B mRNA (PMID 29187078)
- [the compound results in increased abundance of Fluorides] which results in decreased expression of GRM2 mRNA (PMID 29187078)
- Grape Seed Proanthocyanidins inhibits the reaction [the compound results in increased expression of HAMP mRNA] (PMID 29743442)
- Grape Seed Proanthocyanidins inhibits the reaction [the compound results in increased expression of HAMP protein] (PMID 29743442)
- [the compound results in increased abundance of Fluorides] which results in decreased activity of IDH2 protein (PMID 34780879)
- the compound promotes the reaction [TRP53 protein binds to KAT2B protein] (PMID 31927229)
- 2-(2-(4-heptylphenyl)ethyl)-6-hydroxy-benzoic acid inhibits the reaction [the compound results in increased phosphorylation of KAT5 protein] (PMID 31927229)
- PTH protein promotes the reaction [the compound results in increased expression of LRP5 mRNA] (PMID 29447955)
- [the compound results in increased susceptibility to PTH protein] which results in increased expression of LRP5 mRNA (PMID 29447955)
- sodium arsenite promotes the reaction [the compound results in increased activity of MAOA protein] (PMID 19635623)
- TGFB1 protein promotes the reaction [the compound results in increased expression of MAP1LC3B mRNA] (PMID 29505816)
- Choline inhibits the reaction [the compound results in decreased expression of MAP2K1 mRNA] (PMID 27664006)
- 2-(2-amino-3-methoxyphenyl)-4H-1-benzopyran-4-one inhibits the reaction [the compound results in increased phosphorylation of MAPK1 protein] (PMID 23578390)
- 2-(2-amino-3-methoxyphenyl)-4H-1-benzopyran-4-one inhibits the reaction [the compound results in increased phosphorylation of MAPK3 protein] (PMID 23578390)
- PTH protein promotes the reaction [the compound results in increased expression of MAPK8 mRNA] (PMID 32156525)
- Thioctic Acid inhibits the reaction [the compound results in increased expression of MFF mRNA] (PMID 37739047)
- Thioctic Acid inhibits the reaction [the compound results in increased expression of MFN2 mRNA] (PMID 37739047)
- Resveratrol inhibits the reaction [the compound results in decreased expression of MMP9 protein] (PMID 36063856)
- 4,6-dimorpholino-N-(4-nitrophenyl)-1,3,5-triazin-2-amine inhibits the reaction [the compound results in decreased phosphorylation of MTOR protein] (PMID 34536393)
- [the compound results in increased abundance of Fluorides] which results in decreased expression of ND2 mRNA (PMID 34780879)
- [the compound results in increased abundance of Fluorides] which results in decreased expression of ND5 mRNA (PMID 34780879)
- PTH protein inhibits the reaction [the compound results in increased expression of NFATC1 mRNA] (PMID 32156525)
- the compound results in decreased ubiquitination of and results in increased stability of NFE2L2 protein (PMID 37694959)
- Choline inhibits the reaction [the compound results in decreased expression of NGF mRNA] (PMID 27664006)
- Choline inhibits the reaction [the compound results in decreased expression of NGF protein] (PMID 27664006)
- Choline inhibits the reaction [the compound results in decreased expression of NRAS mRNA] (PMID 27664006)
- Thioctic Acid inhibits the reaction [the compound results in decreased expression of OPA1 mRNA] (PMID 37739047)
- Resveratrol inhibits the reaction [the compound results in increased cleavage of PARP1 protein] (PMID 24296261)
- Resveratrol inhibits the reaction [the compound results in decreased expression of PER2 protein] (PMID 36063856)
- Thioctic Acid inhibits the reaction [the compound results in increased expression of PINK1 mRNA] (PMID 37739047)
- Resveratrol inhibits the reaction [the compound results in decreased expression of PPARG protein] (PMID 36063856)
- Thioctic Acid inhibits the reaction [the compound results in decreased expression of PPARGC1A mRNA] (PMID 37739047)
- Thioctic Acid inhibits the reaction [the compound results in increased expression of PRDX3 mRNA] (PMID 37739047)
- Thioctic Acid inhibits the reaction [the compound results in increased expression of PRKN mRNA] (PMID 37739047)
- PTH protein affects the reaction [the compound results in decreased expression of SOST protein] (PMID 29447955)
- PTH protein affects the reaction [the compound results in decreased expression of TNFRSF11B mRNA] (PMID 29447955)
- PTH protein affects the reaction [the compound results in increased expression of TNFSF11 mRNA] (PMID 29447955)
- PTH protein inhibits the reaction [the compound results in decreased expression of SOST protein] (PMID 32156525)
- PTH protein inhibits the reaction [the compound results in increased expression of PTH1R mRNA] (PMID 29447955)
- PTH protein inhibits the reaction [the compound results in increased expression of TNFSF11 protein] (PMID 29447955)
- PTH protein promotes the reaction [the compound results in increased expression of WNT10B mRNA] (PMID 29447955)
- PTH protein results in increased susceptibility to the compound (PMID 32156525)
- [PTH protein results in increased susceptibility to the compound] which results in decreased expression of TNFRSF11B protein (PMID 32156525)
- [PTH protein results in increased susceptibility to the compound] which results in increased expression of SOST mRNA (PMID 32156525)
- [PTH protein results in increased susceptibility to the compound] which results in increased expression of TNFSF11 protein (PMID 32156525)
- the compound affects the reaction [PTH protein results in decreased expression of SOST mRNA] (PMID 29447955)
- the compound affects the reaction [PTH protein results in decreased expression of TNFRSF11B mRNA] (PMID 29447955)
- the compound affects the reaction [PTH protein results in increased expression of WNT10B mRNA] (PMID 29447955)
- [the compound co-treated with PTH protein] results in increased expression of TNFSF11 mRNA (PMID 32156525)
- the compound inhibits the reaction [PTH protein results in increased expression of PTH1R mRNA] (PMID 29447955)
- the compound inhibits the reaction [PTH protein results in increased expression of TNFSF11 protein] (PMID 29447955)
- the compound promotes the reaction [PTH protein results in decreased expression of SOST mRNA] (PMID 29447955)
- [the compound results in increased susceptibility to PTH protein] which results in increased expression of TNFSF11 mRNA (PMID 29447955)
- 4,6-dimorpholino-N-(4-nitrophenyl)-1,3,5-triazin-2-amine inhibits the reaction [the compound results in decreased phosphorylation of RPS6KB1 protein] (PMID 34536393)
- Resveratrol inhibits the reaction [the compound results in decreased expression of RUNX2 protein] (PMID 36063856)
- [the compound co-treated with Aluminum Chloride] results in increased expression of RUNX2 mRNA (PMID 21560300)
- the compound results in increased phosphorylation of and results in increased activity of SIRT1 protein (PMID 24296261)
- Thioctic Acid inhibits the reaction [the compound results in decreased expression of SIRT1 mRNA] (PMID 37739047)
- [the compound results in increased abundance of Fluorides] which results in decreased expression of SIRT3 protein (PMID 34780879)
- Thioctic Acid inhibits the reaction [the compound results in decreased expression of SIRT3 mRNA] (PMID 37739047)
- Grape Seed Proanthocyanidins inhibits the reaction [the compound results in decreased expression of SLC40A1 mRNA] (PMID 29743442)
- Grape Seed Proanthocyanidins inhibits the reaction [the compound results in decreased expression of SLC40A1 protein] (PMID 29743442)
- [4-(5-benzo(1,3)dioxol-5-yl-4-pyridin-2-yl-1H-imidazol-2-yl)benzamide co-treated with the compound] results in decreased phosphorylation of SMAD3 protein (PMID 29127033)
- 4-(5-benzo(1,3)dioxol-5-yl-4-pyridin-2-yl-1H-imidazol-2-yl)benzamide inhibits the reaction [the compound results in increased expression of SMAD3 mRNA] (PMID 29127033)
- [the compound results in increased abundance of Fluorides] which results in decreased activity of and results in increased acetylation of SOD2 protein (PMID 34780879)
- 4,6-dimorpholino-N-(4-nitrophenyl)-1,3,5-triazin-2-amine inhibits the reaction [the compound results in decreased expression of SOX9 mRNA] (PMID 34536393)
- 4,6-dimorpholino-N-(4-nitrophenyl)-1,3,5-triazin-2-amine inhibits the reaction [the compound results in decreased expression of SOX9 protein] (PMID 34536393)
- [the compound co-treated with Aluminum Chloride] results in increased expression of SP7 mRNA (PMID 21560300)
- 4,6-dimorpholino-N-(4-nitrophenyl)-1,3,5-triazin-2-amine inhibits the reaction [the compound results in decreased expression of SQSTM1 protein] (PMID 34536393)
- TGFB1 protein promotes the reaction [the compound results in decreased expression of SQSTM1 mRNA] (PMID 29505816)
- TGFB1 protein promotes the reaction [the compound results in decreased expression of SQSTM1 protein] (PMID 29505816)
- 4-(5-benzo(1,3)dioxol-5-yl-4-pyridin-2-yl-1H-imidazol-2-yl)benzamide inhibits the reaction [the compound results in increased expression of TGFBR2 mRNA] (PMID 29127033)
- the compound inhibits the reaction [4-(5-benzo(1,3)dioxol-5-yl-4-pyridin-2-yl-1H-imidazol-2-yl)benzamide results in increased expression of TNFSF11 protein] (PMID 29127033)
- 2-(2-(4-heptylphenyl)ethyl)-6-hydroxy-benzoic acid inhibits the reaction [the compound results in increased acetylation of TRP53 protein] (PMID 31927229)
- anacardic acid inhibits the reaction [the compound results in increased acetylation of TRP53 protein] (PMID 31927229)
- [sodium arsenite results in increased abundance of Arsenic] promotes the reaction [[the compound results in increased abundance of Fluorides] which results in increased expression of TRP53 mRNA] (PMID 35714946)
- [the compound results in increased abundance of Fluorides] promotes the reaction [[sodium arsenite results in increased abundance of Arsenic] which results in increased expression of TRP53 mRNA] (PMID 35714946)
- [the compound results in increased abundance of Fluorides] which results in increased expression of TRP53 mRNA (PMID 35714946)
- the compound results in increased expression of and results in increased acetylation of TRP53 protein (PMID 30738887)
- SRT1720 inhibits the reaction [the compound results in increased acetylation of TRP53 protein] (PMID 30738887)
- Resveratrol inhibits the reaction [the compound results in increased expression of WNT3A protein] (PMID 36063856)
- Thioctic Acid inhibits the reaction [the compound results in increased expression of WNT5A protein] (PMID 37739047)

Effects on cell and tissue processes:
- BMP2 protein affects the reaction [the compound results in increased alkaline phosphatase activity], in Osteoblasts, Cell Line (PMID 35218729)
- CTNNB1 protein affects the reaction [BMP2 protein affects the reaction [the compound results in increased alkaline phosphatase activity]], in Osteoblasts, Cell Line (PMID 35218729)
- the compound results in increased alkaline phosphatase activity, in Skull, Cell Line (PMID 25132241)
- the compound results in increased alkaline phosphatase activity, in Osteoblasts, Cell Line (PMID 35218729)
- 6-chloro-2,3,4,9-tetrahydro-1H-carbazole-1-carboxamide promotes the reaction [the compound results in increased apoptotic process], in Bone and Bones, Osteoblasts, Cell Line (PMID 30738887)
- Lycopene inhibits the reaction [the compound results in increased apoptotic process], in Ameloblasts, Cell Line, Tumor (PMID 27871895)
- [sodium arsenite results in increased abundance of Arsenic] promotes the reaction [[the compound results in increased abundance of Fluorides] which results in increased apoptotic process], in Leydig Cells, Cell Line (PMID 35714946)
- [sodium arsenite results in increased abundance of Arsenic] promotes the reaction [[the compound results in increased abundance of Fluorides] which results in increased apoptotic process], in Sertoli Cells, Cell Line (PMID 35714946)
- [the compound results in increased abundance of Fluorides] promotes the reaction [[sodium arsenite results in increased abundance of Arsenic] which results in increased apoptotic process], in Leydig Cells, Cell Line (PMID 35714946)
- [the compound results in increased abundance of Fluorides] which results in increased apoptotic process, in Leydig Cells, Cell Line (PMID 35714946)
- [the compound results in increased abundance of Fluorides] which results in increased apoptotic process, in Sertoli Cells, Cell Line (PMID 35714946)
- the compound results in increased apoptotic process, in Ameloblasts, Cell Line, Tumor (PMID 27871895)
- the compound results in increased apoptotic process, in Dental Cementum, Cell Line, Transformed (PMID 30130527)
- the compound results in increased apoptotic process, in Bone and Bones, Osteoblasts, Cell Line (PMID 30738887)
- the compound results in increased apoptotic process, in Testis (PMID 38823497)
- [the compound results in increased abundance of Fluorides] which affects ATP metabolic process, in Brain, Mitochondria (PMID 34780879)
- [[the compound results in increased abundance of Fluorides] which affects ATP metabolic process] which results in decreased abundance of Adenosine Triphosphate, in Brain, Mitochondria (PMID 34780879)
- the compound results in increased autophagosome organization, in Osteoblasts, Cells, Cultured (PMID 29505816)
- the compound results in increased autophagosome organization, in Liver (PMID 30225638)
- TGFB1 protein promotes the reaction [the compound results in increased autophagosome organization], in Osteoblasts, Cells, Cultured (PMID 29505816)
- 4-(5-benzo(1,3)dioxol-5-yl-4-pyridin-2-yl-1H-imidazol-2-yl)benzamide affects the reaction [the compound affects bone resorption], in RAW 264.7 Cells (PMID 29127033)
- the compound affects bone resorption, in RAW 264.7 Cells (PMID 29127033)
- 4-(5-benzo(1,3)dioxol-5-yl-4-pyridin-2-yl-1H-imidazol-2-yl)benzamide affects the reaction [the compound affects cell growth], in RAW 264.7 Cells (PMID 29127033)
- the compound affects cell growth, in RAW 264.7 Cells (PMID 29127033)
- inauzhin inhibits the reaction [Resveratrol inhibits the reaction [the compound results in decreased cell population proliferation]], in Ameloblasts, Cell Line (PMID 24296261)
- Resveratrol inhibits the reaction [the compound results in decreased cell population proliferation], in Ameloblasts, Cell Line (PMID 24296261)
- [sodium arsenite results in increased abundance of Arsenic] promotes the reaction [[[the compound results in increased abundance of Fluorides] which results in decreased DNA replication] which results in decreased cell population proliferation], in Leydig Cells, Cell Line (PMID 35714946)
- [sodium arsenite results in increased abundance of Arsenic] promotes the reaction [[[the compound results in increased abundance of Fluorides] which results in decreased DNA replication] which results in decreased cell population proliferation], in Sertoli Cells, Cell Line (PMID 35714946)
- the compound affects cell population proliferation, in Ameloblasts, Cell Line (PMID 21626649)
- the compound affects cell population proliferation, in Osteoblasts, Cells, Cultured (PMID 29505816)
- the compound results in decreased cell population proliferation, in Ameloblasts, Cell Line (PMID 24296261)

Compound: Sodium Fluoride (MeSH D012969)
